Automatic matches of the figure's words to Homo sapiens gene names (unchecked): PIK3CD, PIK3R3, MTOR, PIK3CB, PPA1, PIK3R4, PIK3R6, AKT2, AKT3, PIK3CG, AKT1, PIK3R5, PIK3CA

Caption: Proposed model for translational homeostasis in response to changes in eIF4E concentration. eIF4E incorporation into an eIF4F complex is regulated by the PI 3-kinase pathway, through Akt and FRAP/mTOR, which leads to the phosphorylation of 4E-BPs and p70S6k. Forced expression of eIF4E engenders a negative feedback loop by downregulation of a component of the Akt-FRAP/mTOR pathway or by activating a phosphatase (PPase) which dephosphorylates 4E-BP1 and p70S6k. This results in the dephosphorylation of p70S6k and 4E-BP1.
Paper: Translational Homeostasis: Eukaryotic Translation Initiation Factor 4E Control of 4E-Binding Protein 1 and p70 S6 Kinase Activities. Kianoush Khaleghpour, et al. Mol Cell Biol. 1999 Jun;19(6):4302-4310. PMC104390, F9
Pathway figure: Proposed model for translational homeostasis in response to changes in eIF4E concentration
